an alpha-Hep-(1->5)-[alpha-Kdo-(2->4)]-alpha-Kdo-(2->6)-[lipid A] (cpd44988) in ModelSEED biochemistry

formula C35H53N2O29R6, charge -1; SMILES *N[C@H]1[C@@H](O*)O[C@H](CO[C@@H]2O[C@H](CO[C@]3(C(=O)[O-])C[C@@H](O[C@]4(C(=O)[O-])C[C@@H](O)[C@@H](O)[C@@H]([C@H](O)CO)O4)[C@@H](O[C@H]4O[C@H]([C@@H](O)CO)[C@@H](O)[C@H](O)[C@@H]4O)[C@@H]([C@H](O)CO)O3)[C@@H](O*)[C@H](O*)[C@H]2[NH2+]*)[C@@H](O)[C@@H]1O*

Synonyms: a heptosyl-Kdo2-[lipid A]

MetaCyc CPD-24513

Formed in:
- ADP-L-glycero-D-manno-heptose + an alpha-D-Kdo-(2->4)-alpha-D-Kdo-(2->6)-[lipid A] <=> ADP + H+ + an alpha-Hep-(1->5)-[alpha-Kdo-(2->4)]-alpha-Kdo-(2->6)-[lipid A] (rxn59757)
Consumed in:
- ADP-L-glycero-D-manno-heptose + an alpha-Hep-(1->5)-[alpha-Kdo-(2->4)]-alpha-Kdo-(2->6)-[lipid A] <=> ADP + H+ + an alpha-Hep-(1->3)-alpha-Hep-(1->5)-[alpha-Kdo-(2->4)]-alpha-Kdo-(2->6)-[lipid A] (rxn60520)